Bacillus phage primase
KEGG ortholog K27328
